Automatic matches of the figure's words to Homo sapiens gene names (unchecked): EGF, EGFR, MTOR

Caption: Structural and functional organization of the EGFR protein. EGFR exists as an inactive monomer embedded in the cell membrane. Upon ligand binding (e.g., epidermal growth factor), the receptor dimerizes, transitioning to an activated state. This activation triggers intracellular signaling cascades, such as MAPK, PI3K‐AKT‐MTOR, which regulate cellular proliferation, survival, and differentiation. Mutations in the kinase domain of EGFR can lead to a constitutive and ligand‐independent activation of the protein and downstream pathways. EGFR indicates epidermal growth factor receptor. Created in BioRender (Maxime Borgeaud, and Timothée Olivier, 2025; https://BioRender.com/s16f601)
Paper: Personalized care for patients with EGFR‐mutant nonsmall cell lung cancer: Navigating early to advanced disease management. Maxime Borgeaud, et al. CA Cancer J Clin. 2025 Jul 17;75(5). PMC12432819, F1
Pathway figure: Structural and functional organization of the EGFR protein
